Pathway: glycogen biosynthesis
Organism: Pseudarthrobacter chlorophenolicus (strain ATCC 700700 / DSM 12829 / CIP 107037 / JCM 12360 / KCTC 9906 / NCIMB 13794 / A6) (Arthrobacter chlorophenolicus)

Class: Glycan biosynthesis

Member: Glucose-1-phosphate adenylyltransferase, gene glgC (Achl_1887), UniProt B8H8I4, EC 2.7.7.27
  alpha-D-glucose 1-phosphate + ATP + H(+) = ADP-alpha-D-glucose + diphosphate [RHEA:12120]
  Evidence for the pathway: by sequence model
